Proposed IDO/TDO-AhR-SLC7A5 axis
Tryptophan metabolism and disposition in cancer biology and immunotherapy. Abdulla A.-B. Badawy. Biosci Rep. 2022 Nov 30;42(11):BSR20221682. PMC9653095, F5

Abbrevations: AhR, aryl hydrocarbon receptor; IDO, indoleamine 2,3-dioxygenase; IL, interleukin; KA, kynurenic acid; Kyn, kynurenine; SLC7A5, solute carrier transporter 7A5; TDO, tryptophan 2,3-dioxygenase. Induction of IDO by proinflammatory cytokines and/or of TDO by cortisol activates the kynurenine pathway leading to increased production of kynurenine and its consequent transamination to kynurenic acid. KA activates the AhR, which in turn up-regulates the neutral amino acid transporter SLC7A5. Two interleukins are known to enhance expression of this transporter, whereas cortisol may exert the opposite effect.

Possible Homo sapiens genes, matched automatically to the figure's text: IL13, IL2, IDO1, AHR, DLX3, TDO2, SLC7A5
